Organism: Saccharomyces cerevisiae S288C
EC: 1.2.1.12
Copies in the complex: 4

Reactions catalysed
D-Glyceraldehyde 3-phosphate + NAD + Phosphoric acid <=> Glyceric acid 1,3-biphosphate + NADH

Enzyme or complex: Glyceraldehyde-3-phosphate dehydrogenase (Glyceraldehyde-3-phosphate dehydrogenase 1, TDH1, UniProt P00360)